GDPD5 (Homo sapiens): relations recorded in Comparative Toxicogenomics Database
Pathway Commons computed the links between genes from records about chemicals. Many just mean that two genes share a chemical or a treatment in the cited papers.

GDPD5 controls production of glycerylphosphorylcholine [PMID 33617914].
GDPD5 has its expression controlled by TGFB1 [PMID 30165855].
GDPD5 is affected by 1,1,1-Trichloro-2-(o-chlorophenyl)-2-(p-chlorophenyl)ethane [PMID 19371625]; 17beta-estradiol [PMID 23019147, 30165855]; 2,3,7,8-tetrachlorodibenzodioxine [PMID 20106945, 21296121, 21632981, 32109520]; 4,4'-sulfonyldiphenol [PMID 34831106]; Aflatoxin B2 alpha [PMID 30157460]; CGP 52608 [PMID 28238834]; N-nitrosodiethylamine [PMID 21527772]; Resveratrol [PMID 19371625]; T-2 toxin [PMID 31863870]; aflatoxin B1 [PMID 27153756, 30157460]; all-trans-retinoic acid [PMID 23724009]; aristolochic acid A [PMID 33212167]; azathioprine [PMID 22623647]; benzo[a]pyrene [PMID 20106945, 21632981, 22316170, 26238291, 27901495, 30157460]; benzo[e]pyrene [PMID 30157460]; bisphenol A [PMID 19371625, 23019147, 25181051, 30816183, 30903817, 31601247 and 2 more]; bisphenol F [PMID 34831106]; copper(II) sulfate [PMID 19549813]; cyclosporin A [PMID 25562108]; diethylstilbestrol [PMID 19371625]; entinostat [PMID 27188386]; fulvestrant [PMID 31601247]; genistein [PMID 19371625, 23019147]; hydrogen peroxide [PMID 20044591, 23410634]; menadione [PMID 23410634].
GDPD5 is affected by methapyrilene [PMID 30157460]; niclosamide [PMID 36318118]; paracetamol [PMID 29067470, 33387578]; quercetin [PMID 21632981]; silicon dioxide [PMID 25895662]; sulforaphane [PMID 31838189]; tert-butyl hydroperoxide [PMID 23410634]; testosterone [PMID 33359661]; triclosan [PMID 30510588]; valproic acid [PMID 25979313, 28001369]; zearalenone [PMID 19371625].
GDPD5 is in a complex with RORA.